ATP-binding cassette sub-family C member 11 (gene ABCC11, UniProt Q96J66, HMDBP08104, locus 16q12.1); also called Multidrug resistance-associated protein 8

Organism: Homo sapiens
Type: transporter
EC: 7.6.2.2, 7.6.2.3
Location: Membrane; Multi-pass membrane protein
General function: Involved in ATP binding
Specific function: Participates in physiological processes involving bile acids, conjugated steroids and cyclic nucleotides. Enhances the cellular extrusion of cAMP and cGMP. Stimulates the ATP-dependent uptake of a range of physiological and synthetic lipophilic anions, including the glutathione S-conjugates leukotriene C4 and dinitrophenyl S-glutathione, steroid sulfates such as dehydroepiandrosterone 3-sulfate (DHEAS) and estrone 3-sulfate, glucuronides such as estradiol 17-beta-D-glucuronide (E(2)17betaG), the monoanionic bile acids glycocholate and taurocholate, and methotrexate. Probably functions to secrete earwax
Domains: ABC_tran (PF00005), ABC_membrane (PF00664)

Associated metabolites
Cyclic AMP (PMID 15537867, 12764137); Folic acid (PMID 15537867); Methotrexate (PMID 15537867); Probenecid (PMID 15537867); Taurocholic acid (PMID 15537867)

Gene Ontology
Component: membrane part; intrinsic to membrane; integral to membrane; cell part
Function: atpase activity; nucleoside-triphosphatase activity; transmembrane transporter activity; active transmembrane transporter activity; primary active transmembrane transporter activity; p-p-bond-hydrolysis-driven transmembrane transporter activity; atpase activity, coupled to transmembrane movement of substances; binding; nucleotide binding; catalytic activity; hydrolase activity; nucleoside binding; purine nucleoside binding; adenyl nucleotide binding; adenyl ribonucleotide binding; atp binding; transporter activity; hydrolase activity, acting on acid anhydrides; hydrolase activity, acting on acid anhydrides, in phosphorus-containing anhydrides; pyrophosphatase activity
Process: transmembrane transport; transport; establishment of localization

References
PMID 11483364, PMID 11688999, PMID 11591886, PMID 12764137, PMID 15537867, PMID 16444273